Curated chemical-gene interactions, Comparative Toxicogenomics Database
Organism: organism not stated

The compound affects the activity of protein:
- IHH (PMID 20807638)

Interactions in context:
- the compound affects the reaction [GDNF protein promotes the reaction [GFRA1 protein results in increased activity of RET protein]] (PMID 20807638)
- the compound affects the reaction [HGF protein binds to and results in increased activity of MET protein] (PMID 20807638)
- the compound affects the reaction [TNFSF13B protein binds to and results in increased activity of TNFRSF13B protein] (PMID 20807638)

Compound: Glycosaminoglycans (MeSH D006025)
